Activation of NFKB in cellular senescence via ROS
Systems approaches to investigate the role of NF-κB signaling in aging. Masatoshi Haga, et al. Biochem J. 2022 Jan 28;479(2):161-183. PMC8883486, F2

Cellular senescence leads to the accumulation of reactive oxygen species (ROS), which can induce senescence. ROS interact with nuclear factor-κB (NF-κB) at various locations during signal transduction and induce DNA damage. DNA damage induces activation of NF-κB via ataxia-telangiectasia mutated (ATM) kinase activating the inhibitor of κB (IκB) kinase (IKK) complex. ROS are thought to directly affect downstream targets by activating and deactivating the IKK complex, which occurs in a cell type-specific manner. Compared with canonical IKK activation, ROS can alternatively activate the NF-κB complex through the spleen tyrosine kinase (Syk)–casein kinase II (CKII) pathway by phosphorylation of IκBα at Y42. Phosphorylation of p65 at S276 by ROS activates the DNA binding of p65, resulting in greater NF-κB activation (adapted from []).
